Organism: Homo sapiens

Receptors in cell-cell communication lists:
- CCR6 (C-C chemokine receptor type 6): listed by Baccin 2019 (via LIANA), CellCall (via LIANA), CellChatDB (via LIANA), CellChatDB v2, CellPhoneDB (via LIANA), CellPhoneDB v5, CellTalkDB, Cellinker (via LIANA), ConnectomeDB2025, Guide to Pharmacology (via LIANA), HPMR (via LIANA), ICELLNET (via LIANA), ICELLNET v2, Kirouac 2010 (via LIANA), LIANA consensus, LRdb, NicheNet v1, NicheNet v2, OmniPath ligrecextra, Pavlicev 2017, Qiao 2014, Ramilowski 2015, connectomeDB2020, iTALK; CCL signalling; secreted signaling; KEGG: hsa04060; Signaling by Chemokines; ligand-receptor; Chemokine: CC; secreted ligand; literature supported; stimulation; cytokine; PMID 24218476, 22633458, 12964882, 9169459, 9294137, 12081481, 9223454, 10521347, 10699158, 10488147, 10498628, 11035086, 32541785
- CXCR3 (C-X-C chemokine receptor type 3): listed by Baccin 2019 (via LIANA), CellCall (via LIANA), CellPhoneDB (via LIANA), CellTalkDB, Cellinker (via LIANA), ConnectomeDB2025, Guide to Pharmacology (via LIANA), LIANA consensus, LRdb, NicheNet v1, NicheNet v2, OmniPath ligrecextra, Ramilowski 2015, connectomeDB2020, iTALK; secreted ligand; literature supported; stimulation; cytokine; PMID 26198319, 32196115, 32103204, 9660793
- ACKR4 (Atypical chemokine receptor 4): listed by Cellinker (via LIANA), ConnectomeDB2025, LIANA consensus, NicheNet v2, connectomeDB2020; secreted ligand; PMID 32533638, 32480426
- ADRA2A (Alpha-2A adrenergic receptor): listed by CellTalkDB, LIANA consensus, LRdb, NicheNet v1, OmniPath ligrecextra; predicted; PMID 32196115
- GRM7 (Metabotropic glutamate receptor 7): listed by CellTalkDB, LIANA consensus, LRdb, NicheNet v1, OmniPath ligrecextra; predicted; PMID 32196115
- MTNR1A (Melatonin receptor type 1A): listed by CellTalkDB, LIANA consensus, LRdb, NicheNet v1, OmniPath ligrecextra; predicted; PMID 32196115
- ACKR3 (Atypical chemokine receptor 3): listed by NicheNet v1; predicted
- ADORA1 (Adenosine receptor A1): listed by NicheNet v1; predicted
- ADORA3 (Adenosine receptor A3): listed by NicheNet v1; predicted
- ADRA2B (Alpha-2B adrenergic receptor): listed by NicheNet v1; predicted
- ADRA2C (Alpha-2C adrenergic receptor): listed by NicheNet v1; predicted
- AGTR2 (Type-2 angiotensin II receptor): listed by NicheNet v1; predicted
- APLNR (Apelin receptor): listed by NicheNet v1; predicted
- BDKRB1 (B1 bradykinin receptor): listed by NicheNet v1; predicted
- BDKRB2 (B2 bradykinin receptor): listed by NicheNet v1; predicted
- C3AR1 (C3a anaphylatoxin chemotactic receptor): listed by NicheNet v1; predicted
- C5AR1 (C5a anaphylatoxin chemotactic receptor 1): listed by NicheNet v1; predicted
- CASR (Extracellular calcium-sensing receptor): listed by NicheNet v1; predicted
- CCR1 (C-C chemokine receptor type 1): listed by NicheNet v1; predicted
- CCR10 (C-C chemokine receptor type 10): listed by NicheNet v1; predicted
- CCR2 (C-C chemokine receptor type 2): listed by NicheNet v1; predicted
- CCR3 (C-C chemokine receptor type 3): listed by NicheNet v1; predicted
- CCR4 (C-C chemokine receptor type 4): listed by NicheNet v1; predicted
- CCR5 (C-C chemokine receptor type 5): listed by NicheNet v1; predicted
- CCR7 (C-C chemokine receptor type 7): listed by NicheNet v1; predicted
- CCR8 (C-C chemokine receptor type 8): listed by NicheNet v1; predicted
- CCR9 (C-C chemokine receptor type 9): listed by NicheNet v1; predicted
- CHRM2 (Muscarinic acetylcholine receptor M2): listed by NicheNet v1; predicted
- CHRM4 (Muscarinic acetylcholine receptor M4): listed by NicheNet v1; predicted
- CNR1 (Cannabinoid receptor 1): listed by NicheNet v1; predicted
- CNR2 (Cannabinoid receptor 2): listed by NicheNet v1; predicted
- CXCR1 (C-X-C chemokine receptor type 1): listed by NicheNet v1; predicted
- CXCR2 (C-X-C chemokine receptor type 2): listed by NicheNet v1; predicted
- CXCR4 (C-X-C chemokine receptor type 4): listed by NicheNet v1; predicted
- CXCR5 (C-X-C chemokine receptor type 5): listed by NicheNet v1; predicted
- CXCR6 (C-X-C chemokine receptor type 6): listed by NicheNet v1; predicted
- DRD2 (Dopamine receptor D2): listed by NicheNet v1; predicted
- DRD3 (Dopamine receptor D3): listed by NicheNet v1; predicted
- DRD4 (Dopamine receptor D4): listed by NicheNet v1; predicted
- FPR1 (N-formyl peptide receptor 1): listed by NicheNet v1; predicted
- FPR2 (N-formyl peptide receptor 2): listed by NicheNet v1; predicted
- GABBR1 (Gamma-aminobutyric acid type B receptor subunit 1): listed by NicheNet v1; predicted
- GABBR2 (Gamma-aminobutyric acid type B receptor subunit 2): listed by NicheNet v1; predicted
- GALR1 (Galanin receptor type 1): listed by NicheNet v1; predicted
- GALR2 (Galanin receptor type 2): listed by NicheNet v1; predicted
- GALR3 (Galanin receptor type 3): listed by NicheNet v1; predicted
- GPER1 (G protein-coupled estrogen receptor 1): listed by NicheNet v1; predicted
- GPR17 (Uracil nucleotide/cysteinyl leukotriene receptor): listed by NicheNet v1; predicted
- GPR18 (N-arachidonyl glycine receptor): listed by NicheNet v1; predicted
- GPR55 (G protein-coupled receptor 55): listed by NicheNet v1; predicted
- GRM2 (Metabotropic glutamate receptor 2): listed by NicheNet v1; predicted
- GRM3 (Metabotropic glutamate receptor 3): listed by NicheNet v1; predicted
- GRM4 (Metabotropic glutamate receptor 4): listed by NicheNet v1; predicted
- GRM6 (Metabotropic glutamate receptor 6): listed by NicheNet v1; predicted
- GRM8 (Metabotropic glutamate receptor 8): listed by NicheNet v1; predicted
- HCAR1 (Hydroxycarboxylic acid receptor 1): listed by NicheNet v1; predicted
- HCAR2 (Hydroxycarboxylic acid receptor 2): listed by NicheNet v1; predicted
- HCAR3 (Hydroxycarboxylic acid receptor 3): listed by NicheNet v1; predicted
- HRH3 (Histamine H3 receptor): listed by NicheNet v1; predicted
- HRH4 (Histamine H4 receptor): listed by NicheNet v1; predicted
- HTR1A (5-hydroxytryptamine receptor 1A): listed by NicheNet v1; predicted
- HTR1B (5-hydroxytryptamine receptor 1B): listed by NicheNet v1; predicted
- HTR1D (5-hydroxytryptamine receptor 1D): listed by NicheNet v1; predicted
- HTR1F (5-hydroxytryptamine receptor 1F): listed by NicheNet v1; predicted
- HTR5A (5-hydroxytryptamine receptor 5A): listed by NicheNet v1; predicted
- LPAR1 (Lysophosphatidic acid receptor 1): listed by NicheNet v1; predicted
- LPAR2 (Lysophosphatidic acid receptor 2): listed by NicheNet v1; predicted
- LPAR3 (Lysophosphatidic acid receptor 3): listed by NicheNet v1; predicted
- LPAR5 (Lysophosphatidic acid receptor 5): listed by NicheNet v1; predicted
- MCHR1 (Melanin-concentrating hormone receptor 1): listed by NicheNet v1; predicted
- MTNR1B (Melatonin receptor type 1B): listed by NicheNet v1; predicted
- NMUR1 (Neuromedin-U receptor 1): listed by NicheNet v1; predicted
- NMUR2 (Neuromedin-U receptor 2): listed by NicheNet v1; predicted
- NPBWR1 (Neuropeptides B/W receptor type 1): listed by NicheNet v1; predicted
- NPY1R (Neuropeptide Y receptor type 1): listed by NicheNet v1; predicted
- NPY2R (Neuropeptide Y receptor type 2): listed by NicheNet v1; predicted
- NPY4R (Neuropeptide Y receptor type 4): listed by NicheNet v1; predicted
- NPY5R (Neuropeptide Y receptor type 5): listed by NicheNet v1; predicted
- OPRD1 (Delta-type opioid receptor): listed by NicheNet v1; predicted
- OPRK1 (Kappa-type opioid receptor): listed by NicheNet v1; predicted
- OPRL1 (Nociceptin receptor): listed by NicheNet v1; predicted
- OPRM1 (Mu-type opioid receptor): listed by NicheNet v1; predicted
- OXGR1 (2-oxoglutarate receptor 1): listed by NicheNet v1; predicted
- P2RY12 (P2Y purinoceptor 12): listed by NicheNet v1; predicted
- P2RY13 (P2Y purinoceptor 13): listed by NicheNet v1; predicted
- P2RY14 (P2Y purinoceptor 14): listed by NicheNet v1; predicted
- P2RY4 (P2Y purinoceptor 4): listed by NicheNet v1; predicted
- PTGDR2 (Prostaglandin D2 receptor 2): listed by NicheNet v1; predicted
- PTGER3 (Prostaglandin E2 receptor EP3 subtype): listed by NicheNet v1; predicted
- RXFP3 (Relaxin-3 receptor 1): listed by NicheNet v1; predicted
- RXFP4 (Relaxin-3 receptor 2): listed by NicheNet v1; predicted
- S1PR1 (Sphingosine 1-phosphate receptor 1): listed by NicheNet v1; predicted
- S1PR2 (Sphingosine 1-phosphate receptor 2): listed by NicheNet v1; predicted
- S1PR3 (Sphingosine 1-phosphate receptor 3): listed by NicheNet v1; predicted
- S1PR4 (Sphingosine 1-phosphate receptor 4): listed by NicheNet v1; predicted
- S1PR5 (Sphingosine 1-phosphate receptor 5): listed by NicheNet v1; predicted
- SSTR1 (Somatostatin receptor type 1): listed by NicheNet v1; predicted
- SSTR2 (Somatostatin receptor type 2): listed by NicheNet v1; predicted
- SSTR3 (Somatostatin receptor type 3): listed by NicheNet v1; predicted
- SSTR4 (Somatostatin receptor type 4): listed by NicheNet v1; predicted
- SSTR5 (Somatostatin receptor type 5): listed by NicheNet v1; predicted
- SUCNR1 (Succinate receptor 1): listed by NicheNet v1; predicted
- TAS2R1 (Taste receptor type 2 member 1): listed by NicheNet v1; predicted
- TAS2R10 (Taste receptor type 2 member 10): listed by NicheNet v1; predicted
- TAS2R13 (Taste receptor type 2 member 13): listed by NicheNet v1; predicted
- TAS2R14 (Taste receptor type 2 member 14): listed by NicheNet v1; predicted
- TAS2R16 (Taste receptor type 2 member 16): listed by NicheNet v1; predicted
- TAS2R3 (Taste receptor type 2 member 3): listed by NicheNet v1; predicted
- TAS2R31 (Taste receptor type 2 member 31): listed by NicheNet v1; predicted
- TAS2R38 (Taste receptor type 2 member 38): listed by NicheNet v1; predicted
- TAS2R39 (Taste receptor type 2 member 39): listed by NicheNet v1; predicted
- TAS2R4 (Taste receptor type 2 member 4): listed by NicheNet v1; predicted
- TAS2R40 (Taste receptor type 2 member 40): listed by NicheNet v1; predicted
- TAS2R41 (Taste receptor type 2 member 41): listed by NicheNet v1; predicted
- TAS2R46 (Taste receptor type 2 member 46): listed by NicheNet v1; predicted
- TAS2R60 (Taste receptor type 2 member 60): listed by NicheNet v1; predicted
- TAS2R7 (Taste receptor type 2 member 7): listed by NicheNet v1; predicted

Ligand: CCL20
Protein name: C-C motif chemokine 20